anxa5b (ZFIN:ZDB-GENE-030131-9076)
Organism: Danio rerio
Type: Gene Ontology causal activity model

Annotated activities:
- anxa5b acts causally upstream of or within regulation of cell motility [genetic interaction: PMID 22705393]
Other statements:
- anxa5b (located in cytoplasm) [direct assay: PMID 14651927]